MNXR195094: steroid sulfotransferase

Reaction: adenosine 3',5'-bisphosphate (MNXM1103458) + Diethylstilbestrol sulfate (MNXM1133066) = 3'-phosphoadenylyl sulfate (MNXM1104555) + diethylstilbestrol (MNXM737357)
Mass and charge balanced.
Compounds:
- adenosine 3',5'-bisphosphate (MNXM1103458; chebi:58343), C10H11N5O10P2, charge -4, SMILES NC1=NC=NC2=C1N=CN2[C@@H]1O[C@H](COP(=O)([O-])[O-])[C@@H](OP(=O)([O-])[O-])[C@H]1O
- Diethylstilbestrol sulfate (MNXM1133066; sabiorkM:31999), C18H20O5S, charge 0, SMILES CC/C(C1=CC=C(O)C=C1)=C(/CC)C1=CC=C(OS(=O)(=O)O)C=C1
- 3'-phosphoadenylyl sulfate (MNXM1104555; chebi:58339), C10H11N5O13P2S, charge -4, SMILES NC1=NC=NC2=C1N=CN2[C@@H]1O[C@H](COP(=O)([O-])OS(=O)(=O)[O-])[C@@H](OP(=O)([O-])[O-])[C@H]1O
- diethylstilbestrol (MNXM737357; chebi:41922), C18H20O2, charge 0, SMILES CC/C(C1=CC=C(O)C=C1)=C(/CC)C1=CC=C(O)C=C1
EC numbers: 2.8.2.15 (steroid sulfotransferase); 2.8.2.2 (alcohol sulfotransferase); 2.8.2.4 (estrone sulfotransferase)

The same reaction in each source database:
- SABIO-RK 15700: 3'-Phosphoadenylyl sulfate + Diethylstilbestrol = Adenosine 3',5'-bisphosphate + Diethylstilbestrol sulfate
